EC 1.14.13.9: kynurenine 3-monooxygenase (BRENDA) (part 5 of 7)
Function in Mus musculus: malfunction (Neurons contain a large proportion of functional KMO in the adult mouse brain under both physiological and pathological conditions. Both KMO expression and function have been reported to be upregulated in neurons in a mouse model of neuropathic pain) [Sathyasaikumar 2022]; metabolism (kynurenine 3-monooxygenase (KMO) catalyzes the conversion of L-kynurenine to 3-hydroxykynurenine (3-HK) in the kynurenine pathway (KP), the major route of tryptophan degradation in eukaryotic organisms) [Sathyasaikumar 2022]; physiological function (kynurenine 3-monooxygenase (KMO) catalyzes the conversion of L-kynurenine to 3-hydroxykynurenine (3-HK) in the kynurenine pathway (KP), the major route of tryptophan degradation in eukaryotic organisms. Kynurenine 3-monooxygenase (KMO), a key player in the kynurenine pathway (KP) of tryptophan degradation, regulates the synthesis of the neuroactive metabolites 3-hydroxykynurenine (3-HK) and kynurenic acid (KYNA)) [Sathyasaikumar 2022]; malfunction (kynurenine-3-monooxygenase (KMO) is an important therapeutic target for several brain disorders. Potent inhibitors of KMO within different disease models show great therapeutic potential, especially in models of neurodegenerative disease. The inhibition of KMO reduces the production of downstream toxic kynurenine pathway metabolites and shifts the flux to the formation of the neuroprotectant kynurenic acid) [Zhang 2021]; metabolism (KMO is an important enzyme in the kynurenine pathway (KP), overview. The KP metabolises more than 95% of TRP. This pathway has been implicated in numerous diseases, including Huntington's disease, Alzheimer's disease, Parkinson's disease, schizophrenia, acute pancreatitis and cancer. L-kynurenine (L-KYN) can be metabolised by three different enzymes and lies at the key branchpoint of the KP. L-KYN can be metabolised to 3-hydroxy-L-kynurenine (3-HK) by KMO, or it can form kynurenic acid (KYNA), by a transamination reaction catalysed by kynurenine aminotransferase II (KATII), or alternatively it can be converted to anthranilic acid (AA) by kynureninase, which then feeds back into the 3-HK branch of the KP. Since KMO has the tightest binding affinity for L-KYN under normal conditions, the KMO branch has been considered to be the major metabolic route of the KP. KMO activity plays an essential role in maintaining a balance between the neurotoxic and neuroprotective potential of the pathway) [Zhang 2021]; malfunction (kynurenine monooxygenase (KMO) is the ideal target for an inhibitor because its inhibition is expected to reduce the toxic metabolites and increase kynurenic acid (KYNA), which is neuroprotective. KMO inhibitors can correct the 3-HK/KYNA unbalance) [Kimura 2021]
Function in Mus musculus: physiological function (the kynurenine pathway (KP) is the major route for tryptophan metabolism in mammals. Several metabolites in the KP, however, are potentially toxic, particularly 3-hydroxykynurenine (3-HK) and quinolinic acid (QA). QA is an excitotoxic agonist at the NMDA receptor, and 3-HK and QA are reported to increase in Huntington's disease (HD)) [Kimura 2021]; malfunction (Kmonull mice are unable to form 3-hydroxykynurenine and have preserved renal function, reduced renal tubular cell injury, and fewer infiltrating neutrophils compared with wild-type (Kmowt) control mice. Tubular epithelial cell apoptosis is reduced in the kidney of Kmonull mice following IRI) [Zheng 2019]; metabolism (the enzyme is involved in the kynurenine pathway of tryptophan metabolism. The conversion of tryptophan to N-formylkynurenine (KYN) is catalyzed by tryptophan 2,3-dioxygenase (TDO) and indoleamine 2,3-dioxygenases (IDOs). The kynurenine pathway diverges at kynurenine into two distinct branches that are regulated by kynurenine aminotransferases (KATs) and kynurenine 3-monooxygenase (KMO), respectively) [Zheng 2019]; physiological function (kynurenine 3-monooxygenase is a critical regulator of renal ischemia-reperfusion injury. Flux through KMO contributes to acute kidney injury (AKI) after ischemia-reperfusion injury (IRI), and supports the rationale for KMO inhibition as a therapeutic strategy to protect against AKI during critical illness. KMO is the gate-keeper enzyme. Kynurenine pathway metabolite concentrations in plasma and kidney tissue after ischemia-reperfusion injury (IRI), overview) [Zheng 2019]; evolution (KMO belongs to a family of NAD(P)H-dependent flavin monooxygenase (FMO). KMO has one dicucleotide binding domain, which simply categorizes it as a Class A flavoprotein aromatic hydroxylase) [Hughes 2022]; metabolism (the enzyme is involved in the kynurenine pathway (KP) that is the essential metabolic pathway for the catabolism of tryptophan. L-kynurenine (KYN) is the key and first stable intermediate of the KP by a formamidase. There are three possible metabolic fates for KYN, which involve biotransformations with (1) kynurenine aminotransferase (KAT) to form kynurenic acid (KynA), (2) kynureninase to form anthranilic acid, and (3) kynurenine 3-monooxygenase (KMO) to form 3-hydroxykynurnine (3-HK). 3-Hydroxykynurnine (3-HK) further leads to the formation of picolinic acid, 3-HANA, cinnabarinic acid, and quinolinic acid (QUIN). Three metabolites, QUIN, 3-HK, and 3-HANA, have been shown to be neurotoxic) [Hughes 2022]
Function in Mus musculus: a Rossmann fold simply characterizes a secondary structure with an alternating motif of beta sheets and alpha helices, and is of importance because this domain non-covalently binds the FAD cofactor and also contains the active site of the enzyme for KMO [Hughes 2022]; physiological function (KMO is a flavin-dependent hydroxylase that catalyzes the hydroxylation of L-kynurenine (L-Kyn) to 3-hydroxykynurenine (3-HK) in the kynurenine pathway (KP). The kynurenine pathway (KP) is the major mechanism for tryptophan catabolism with up to 99% of tryptophan being metabolized this way) [Hughes 2022]; malfunction (kmo-/- mice are vulnerable to pathogenic viral challenge with severe clinical symptoms. HSV-1 replication is significantly enhanced in KMO-knockdown cells compared to wild-type cells. Mutant kmo-/- mice are more susceptible to viral infections) [Zhao 2022]; metabolism (kynurenine-3-monooxygenase (KMO) is a key rate-limiting enzyme in the kynurenine pathway (KP) in tryptophan metabolism. The tryptophan (Trp) metabolism through the kynurenine pathway (KP) is well known to play a critical function in cancer, autoimmune and neurodegenerative diseases) [Zhao 2022]; residues Tyr 99, Tyr 194, and Glu 366 are critical to the enzymatic activity of KMO [Zhao 2022]; physiological function (kynurenine-3-monooxygenase (KMO) broadly inhibits viral infections via triggering NMDAR/Ca2+ influx and CaMKII/IRF3-mediated IFN-beta production. Kynurenine-3-monooxygenase (KMO), a key rate-limiting enzyme in the kynurenine pathway (KP), and quinolinic acid (QUIN), a key enzymatic product of KMO enzyme, exerts an antiviral function against a broad range of viruses. The enzymatic activity of KMO is required for its antiviral function, it is a key antiviral factor physiologically involved in modulating antiviral immunity. The supernatants from KMO-treated cells significantly inhibits HSV-1 infection in Vero cells and 293T cells. Mechanistically, QUIN induces the production of type I interferon (IFN-I) via activating the N-methyl-D-aspartate receptor (NMDAR) and Ca2+ influx to activate the calcium/calmodulin-dependent protein kinase II (CaMKII)/interferon regulatory factor 3 (IRF3). QUIN treatment effectively inhibits viral infections and alleviates disease progression in mice, detailed mechanism overview) [Zhao 2022]
Expression in Mus musculus: down-regulated (upregulation of KMO expression is abrogated in the IFN-I receptor (IFNAR) deficient (Ifnar-/-)-J2-BMMs) [Zhao 2022]; up-regulated (KMO is an interferon-inducible gene. KMO expression was significantly induced by IFN-alpha stimulation in Raw264.7 and WT-J2-BMM cells. The upregulation of KMO expression is abrogated in the IFN-I receptor (IFNAR) deficient (Ifnar-/-)-J2-BMMs. KMO expression is significantly elevated by HSV-1 infection in both dose-dependent and time-dependent in Raw-264.7 cells) [Zhao 2022]
Localisation in Mus musculus: mitochondrion [Allegri 2003]; membrane (specifically, KMO is localised to the outer membrane of mitochondria where it associates with the lipid membrane using C-terminal transmembrane domains, which are also crucial for the catalytic activity of KMO) [Zhang 2021]; microsome [Zhang 2021, Kimura 2021, Tsuboi 2021]; mitochondrial membrane [Kimura 2021]; membrane [Tsuboi 2021]; mitochondrial outer membrane [Zheng 2019, Hughes 2022]
Source tissue in Mus musculus: kidney [Allegri 2003, Zhang 2021, Hughes 2022]; liver [Allegri 2003, Ceresoli-Borroni 2007, Zhang 2021, Kimura 2021, Tsuboi 2021, Zheng 2019, Hughes 2022]; brain [Ceresoli-Borroni 2007, Zhang 2021, Kimura 2021, Tsuboi 2021, Hughes 2022]; Th17 cell (T helper 17 cells preferentially express kynurenine 3-monooxygenase. Enzyme inhibition, either with a specific inhibitor or via siRNA-mediated silencing, markedly increases IL-17 productionin vitro, whereas IFN-gamma production by T helper 1 cells is unaffected. Inhibition of kynurenine 3-monooxygenase significantly exacerbates disease in a Th17-driven model of autoimmune gastritis) [Stephens 2013]; brain (analysis of the cellular localization of KMO in the mouse brain) [Sathyasaikumar 2022]; central nervous system [Sathyasaikumar 2022]; microglia [Sathyasaikumar 2022, Zhang 2021]; KMO is found only in microglia and neurons but not in astrocytes. Enzyme expression analysis and immunohistochemic analysis in different brain tissues, overview [Sathyasaikumar 2022]; neuron [Sathyasaikumar 2022]; macrophage [Zhang 2021]; enzyme KMO is expressed in microglia and infiltrating macrophages in the brain, and at high levels in the liver, kidneys and placenta in the periphery [Zhang 2021]; placenta [Zhang 2021]; kidney (high enzyme expression level) [Zheng 2019]; renal proximal tubule epithelial cell [Zheng 2019]; RAW-264.7 cell [Zhao 2022]; WT-J2-BMM cell (wild-type bone-marrow-derived macrophage cells) [Zhao 2022]
Variants in Mus musculus: analysis of kynurenine pathway (KP) metabolism in the brain after depleting microglial cells pharmacologically with the colony stimulating factor 1 receptor inhibitor PLX5622. Young adult mice are fed PLX5622 for 21 days and are euthanized either on the next day or after receiving normal chow for an additional21 days. Expression of microglial marker genes is dramatically reduced on day 22 but has fully recovered by day 43. In both groups, PLX5622 treatment fails to affect Kmo expression, KMO activity or tissue levels of 3-HK and KYNA in the brain. In a parallel experiment, PLX5622 treatment also does not reduce KMO activity, 3-HK and KYNA in the brain of R6/2 mice (a model of HD with activated microglia). With freshly isolated mouse cells ex vivo, KMO is found only in microglia and neurons but not in astrocytes. Neurons contain a large proportion of functional KMO in the adult mouse brain under both physiological and pathological conditions [Sathyasaikumar 2022]; generation of enzyme knockout mutant mice, which are engineered on a C57BL/6 background to lack KMO activity by insertion of a polyA transcription stop motif before exon 5 of the Kmo gene (Kmotm1a(KOMP)Wtsi). Kmonull mice are unable to form 3-hydroxykynurenine. Kmonull mice are protected against AKI after renal ischemia-reperfusion injury (IRI). KMO deletion inhibits neutrophil infiltration in the kidney following IRI. Mutant mouse phenotype, detailed overview [Zheng 2019]; E366A (site-directed mutagenesis, mutation of a catalytic residue, inactive mutant) [Zhao 2022]; the KMO expression is effectively inhibited using small interfering RNA (siRNA) and short hairpin RNA (shRNA), respectively. HSV-1 replication is significantly enhanced in KMO-knockdown cells compared to wild-type cells. Overexpression of catalytically inactive KMO catalytic residues mutants has no significant inhibition effect on HSV-1 infection [Zhao 2022]; Y194A (site-directed mutagenesis, mutation of a catalytic residue, inactive mutant) [Zhao 2022]; Y99A (site-directed mutagenesis, mutation of a catalytic residue, inactive mutant) [Zhao 2022]
pH optimum in Mus musculus: 8.1 (assay at) [Sathyasaikumar 2022]; 7.4 (assay at) [Zheng 2019]
Temperature optimum in Mus musculus: 37 °C (assay at) [Sathyasaikumar 2022, Tsuboi 2021, Zheng 2019]
Cloning in Mus musculus: gene kmo, quantitative real-time PCR enzyme expression analysis [Zheng 2019]; gene kmo, KMO is an interferon-dependent gene, quantitative RT-PCR enzyme expression analysis [Zhao 2022]
Application in Mus musculus: medicine (T helper 17 cells preferentially express kynurenine 3-monooxygenase. Enzyme inhibition, either with a specific inhibitor or via siRNA-mediated silencing, markedly increases IL-17 productionin vitro, whereas IFN-gamma production by T helper 1 cells is unaffected. Inhibition of kynurenine 3-monooxygenase significantly exacerbates disease in a Th17-driven model of autoimmune gastritis) [Stephens 2013]; drug development (importance of KMO as a drug target in neurological disease, benefits of brain permeable inhibitors in modulating kynurenine pathway metabolites in the central nervous system teeating brain neurological diseases) [Zhang 2021]; medicine (importance of KMO as a drug target in neurological disease, benefits of brain permeable inhibitors in modulating kynurenine pathway metabolites in the central nervous system teeating brain neurological diseases. KMO inhibitors with brain permeability would be predicted to be more efficacious for treating neurodegenerative diseases than peripheral treatment, as inhibition of KMO in the CNS leads to increased neuroprotective KYNA levels as well as decreased levels of neurotoxic metabolites) [Zhang 2021]; medicine (rationale for enzyme KMO inhibition as a therapeutic strategy to protect against acute kidney injury (AKI) during critical illness. Renal ischemia-reperfusion injury (IRI) is a leading cause of acute kidney injury (AKI)) [Zheng 2019]; medicine (KMO and its enzymatic product QUIN are potential broad-spectrum antiviral factor therapeutics against emerging pathogenic viruses) [Zhao 2022]
Names used in Mus musculus: L-kynurenine,NADPH2:oxygen oxidoreductase (3-hydroxylating) [Allegri 2003]; kynurenine 3-hydroxylase [Ceresoli-Borroni 2007]; KMO [Sathyasaikumar 2022, Zhang 2021, Kimura 2021, Tsuboi 2021, Zheng 2019, Hughes 2022, Zhao 2022]; kynurenine 3-monooxygenase [Sathyasaikumar 2022]; kynurenine-3-monooxygenase [Zhang 2021, Zhao 2022]; NADPH-dependent flavin monooxygenase [Zhang 2021]; kynurenine monooxygenase [Kimura 2021]

Protein in Saccharomyces cerevisiae: wild type and different sterol mutants [McLean-Bowen 1981]; mutant E105 has an enzymatic defect of kynurenine 3-hydroxylase [Schott 1971]; diverse strains [Giorgini 2005]; BNA4 (P38169) [Amaral 2013, Oezkilic 2020, Hughes 2022]
Reaction and mechanism in Saccharomyces cerevisiae: L-kynurenine + NADPH + H+ + O2 = 3-hydroxy-L-kynurenine + NADP+ + H2O (the mechanism of L-Kyn catalysis by KMO is composed of reductive and oxidative half reactions. The binding of the substrate induces the reduction of FAD by NADH or by NADPH) [Oezkilic 2020]; L-kynurenine + NADPH + H+ + O2 = 3-hydroxy-L-kynurenine + NADP+ + H2O (catalytic reaction mechanism, overview) [Hughes 2022]
Natural substrates and products in Saccharomyces cerevisiae: L-kynurenine + NADPH + O2 -> ? + NADP+ (rate limiting step in the pyridine nucleotide biosynthesis from tryptophan) [Schott 1971]; L-kynurenine + NADPH + O2 -> 3-hydroxy-L-kynurenine + NADP+ + H2O (step in L-tryptophan catabolism, overview) [Giorgini 2005]; the enzyme is a very potent suppressor of toxicity of a fragment of the protein huntingtin, Htt, which causes the neurodegenerative Huntington disease in humans by aggregation in nuclear and cytoplasmic inclusion bodies [Giorgini 2005]; L-kynurenine + NADPH + H+ + O2 -> 3-hydroxy-L-kynurenine + NADP+ + H2O [Oezkilic 2020, Hughes 2022]
Substrates and products in Saccharomyces cerevisiae: L-kynurenine + NADPH + O2 -> 3-hydroxy-L-kynurenine + NADP+ + H2O (NADH is less effective) [McLean-Bowen 1981]; L-kynurenine + NADPH + O2 -> 3-hydroxy-L-kynurenine + NADP+ + H2O [Schott 1971, Giorgini 2005]; the mechanism of L-Kyn catalysis by KMO is composed of reductive and oxidative half reactions. The binding of the substrate induces the reduction of FAD by NADH or by NADPH. The initiation of FAD reduction is not unique to the substrate binding. It is also observed upon the binding of several inhibitors. The molecules that induce reduction of FAD other than the substrate are named as non-substrate effectors, e.g. UPF-648 for enzyme scKMO. Since the non-substrate effectors eliminate the hydroxyl transfer event but nonetheless initiate the formation of the FAD-hydroperoxide intermediate, they cause hydrogen peroxide formation. The triggering factor can arise from the substrate induced conformational changes in the loop above the isoalloxazine ring system [Oezkilic 2020]
Cofactors in Saccharomyces cerevisiae: NADPH [McLean-Bowen 1981, Schott 1971, Giorgini 2005, Oezkilic 2020, Hughes 2022]; NADH (less effective than NADPH) [Schott 1971]; FAD [Amaral 2013, Oezkilic 2020, Hughes 2022]; KMO has an FAD cofactor, utilizes either NADPH or NADH, releases NADP+ /NAD+ after flavin reduction, and has one dinucleotide-binding domain. Rossmann fold simply characterizes a secondary structure with an alternating motif of beta sheets and alpha helices, and is of importance because this domain non-covalently binds the FAD cofactor and also contains the active site of the enzyme for KMO [Hughes 2022]; NADH [Hughes 2022]
Inhibitors (-) in Saccharomyces cerevisiae: NADH (above 3 mM) [Schott 1971]; p-chloromercuribenzoate (weak, 50% inhibition at 0.4 M) [Schott 1971]; 3,4-dimethoxy-N-[4-(3-nitrophenyl)thiazol-2-yl]benzenesulfonamide (i.e. Ro 61-8048, high-affinity low molecular inhibitor) [Giorgini 2005]; UPF 648 (UPF 648 binds close to the FAD cofactor and perturbs the local active site structure, preventing productive binding of the substrate kynurenine) [Amaral 2013]; 3,4-dimethoxy-N-[4-(3-nitrophenyl)-1,3-thiazol-2-yl]benzene-1-sulfonamide (Ro 61-8048, different binding modes of the inhibitor Ro 61-8048 in scKMO and in pfKMO, overview. Ro 61-8048-scKMO complex structure analysis) [Oezkilic 2020]; CHDI-340246 (CHDI-340246-scKMO complex structure analysis) [Oezkilic 2020]; enzyme structure and ligand interaction analysis using the crystal structure of scKMO (PDB ID 4J34), library screening from Zinc15 database, detailed overview [Oezkilic 2020]; ZINC19827377 [Oezkilic 2020]; ZINC71915355 [Oezkilic 2020]; 2-(3,4-dichlorobenzoyl)-cyclopropane-1-carboxylic acid (UPF648, UPF648 prevents the binding of the native substrate KYN by binding closely to the FAD cofactor. Enzyme-binding structure determination (PDB ID 4J36) and further pharmacophore modeling) [Hughes 2022]; 3,4-dimethoxyhippuric acid [Hughes 2022]
Ki in Saccharomyces cerevisiae: 0.033 mM for 3,4-dimethoxyhippuric acid (pH and temperature not specified in the publication) [Hughes 2022]
IC50 in Saccharomyces cerevisiae: 0.000074 mM for UPF 648 (pH 8.0, 30°C) [Amaral 2013]
KM in Saccharomyces cerevisiae: 0.016 mM for NADPH (under aerobic conditions) [Schott 1971]; 0.017 mM for NADPH (under unaerobic conditions) [Schott 1971]; 0.04 mM for L-kynurenine (under aerobic conditions) [Schott 1971]; 0.045 mM for L-kynurenine (under unaerobic conditions) [Schott 1971]
Specific activity in Saccharomyces cerevisiae: enzyme activity at different temperatures in different strains [McLean-Bowen 1981]; enzyme activity with different cofactors and under anaerobic conditions [Schott 1971]
Function in Saccharomyces cerevisiae: metabolism (FAD-dependent kynurenine 3-monooxygenase (KMO) catalyzes the conversion of L-kynurenine (L-Kyn) to 3-Hydroxykynurenine (3-HK) in the kynurenine pathway. In the pathway responsible for the catabolism of tryptophan, enzyme KMO regulates the levels of bioactive substances. L-Kyn, is also a substrate to both kynureninase (KYNU) and especially to kynurenine aminotransferase (KAT), which converts L-Kyn to kynurenic acid (KynA), a neuroprotective agent for being the antagonist of NMDA, alpha-7 nicotinic acetylcholine, alpha-amino-3-hydroxy-5-methyl-4-isoxazolepropionic acid, and kainate, and an antioxidant for being the scavenger of several free radical species) [Oezkilic 2020]; ScKMO is active without its membrane targeting domain, structure comparisons with the enzymes from Homo sapiens (hKMO) and Pseudomonas fluorescens (pfKMO), overview [Oezkilic 2020]; physiological function (kynurenine 3-monooxygenase (KMO) regulates the levels of bioactive substances in the kynurenine pathway of tryptophan catabolism and its activity is tied to many diseases. The product of the enzyme reaction, 3-hydroxy-L-kynurenine (3-HK), is a neurotoxic agent that induces apoptosis and damages wide range of cell types. It is further converted to the free-radical generator 3-hydroxyanthranilate (3-HanA) which is then converted to the selective N-methyl-D-aspartate (NMDA) receptor agonist quinolinate) [Oezkilic 2020]; evolution (KMO belongs to a family of NAD(P)H-dependent flavin monooxygenase (FMO). KMO has one dicucleotide binding domain, which simply categorizes it as a Class A flavoprotein aromatic hydroxylase) [Hughes 2022]; metabolism (the enzyme is involved in the kynurenine pathway (KP) that is the essential metabolic pathway for the catabolism of tryptophan. L-kynurenine (KYN) is the key and first stable intermediate of the KP by a formamidase. There are three possible metabolic fates for KYN, which involve biotransformations with (1) kynurenine aminotransferase (KAT) to form kynurenic acid (KynA), (2) kynureninase to form anthranilic acid, and (3) kynurenine 3-monooxygenase (KMO) to form 3-hydroxykynurnine (3-HK). 3-Hydroxykynurnine (3-HK) further leads to the formation of picolinic acid, 3-HANA, cinnabarinic acid, and quinolinic acid (QUIN). Three metabolites, QUIN, 3-HK, and 3-HANA, have been shown to be neurotoxic) [Hughes 2022]; a Rossmann fold simply characterizes a secondary structure with an alternating motif of beta sheets and alpha helices, and is of importance because this domain non-covalently binds the FAD cofactor and also contains the active site of the enzyme for KMO [Hughes 2022]
Function in Saccharomyces cerevisiae: physiological function (KMO is a flavin-dependent hydroxylase that catalyzes the hydroxylation of L-kynurenine (L-Kyn) to 3-hydroxykynurenine (3-HK) in the kynurenine pathway (KP). The kynurenine pathway (KP) is the major mechanism for tryptophan catabolism with up to 99% of tryptophan being metabolized this way) [Hughes 2022]
Localisation in Saccharomyces cerevisiae: mitochondrion [McLean-Bowen 1981, Schott 1971, Giorgini 2005]; mitochondrion (promitochondrion) [McLean-Bowen 1981]
Variants in Saccharomyces cerevisiae: generation of a C-terminal domain truncated human KMO whose membrane targeting sequence in its C-terminal domain is suggested to be an essential part of its catalysis [Oezkilic 2020]
Subunits in Saccharomyces cerevisiae: the structure of KMO can be realized as three domains: the first domain is where FAD is buried within beta-sheets and alpha-helices, one of which is the long alpha-helix that leads to the C-terminal domain. This helix and a loop that stands above the isoalloxazine rings of FAD define the borders of the active site in this region. The second region contains the residues of alpha-helices and beta-sheets whose side chains set the final border to the active site. Therefore, the active site is contained at the interface of the first and second regions. The third region of PfKMO consists of four alpha-helices while in scKMO and hKMO there are only the two alpha-helices of the transmembrane domain [Oezkilic 2020]
pH optimum in Saccharomyces cerevisiae: 8 [Schott 1971]
pH range in Saccharomyces cerevisiae: 7.1-8.9 (about 50% of maximal activity at pH 7.1 and 8.9) [Schott 1971]
Crystal structure in Saccharomyces cerevisiae: crystal structure, in the free form and in complex with the tight-binding inhibitor UPF 648. UPF 648 binds close to the FAD cofactor and perturbs the local active site structure, preventing productive binding of the substrate kynurenine [Amaral 2013]
Cloning in Saccharomyces cerevisiae: expression in baculoviral system [Amaral 2013]
Application in Saccharomyces cerevisiae: drug development (enzyme KMO is an important drug target due to its role in regulating the levels of bioactive substances with contrasting effects. For treatment of central nervous related diseases, it is required that enzyme inhibitors should be both blood brain barrier permeable and should not cause hydrogen peroxide as a harmful side product. Molecular dynamics simulations and MM/GBSA calculations, overview) [Oezkilic 2020]
Names used in Saccharomyces cerevisiae: Bna4 [Giorgini 2005]; KMO [Giorgini 2005, Oezkilic 2020, Hughes 2022]; FAD dependent kynurenine 3-monooxygenase [Oezkilic 2020]; flavin adenine dinucleotide dependent kynurenine 3-monooxygenase [Oezkilic 2020]; scKMO [Oezkilic 2020]

Protein in Aedes aegypti: kh (Q86PM2) (yellow fever mosquito, black-eyed Liverpool strain) [Han 2003]
Natural substrates and products in Aedes aegypti: L-kynurenine + NADPH + O2 -> 3-hydroxy-L-kynurenine + NADP+ + H2O (enzyme has a key role in L-tryptophan catabolism and in synthesis of ommochrome pigments in the eyes of the mosquitos) [Han 2003]
Substrates and products in Aedes aegypti: L-kynurenine + NADH + H+ + O2 -> 3-hydroxy-L-kynurenine + NAD+ + H2O [Han 2003]; L-kynurenine + NADPH + O2 -> 3-hydroxy-L-kynurenine + NADP+ + H2O [Han 2003]
Cofactors in Aedes aegypti: FAD (consensus domain sequence, probably FAD-containing) [Han 2003]; NADH (low activity, ineffective cofactor) [Han 2003]; NADPH (highly preferred cofactor with respect to NADH) [Han 2003]
Inhibitors (-) in Aedes aegypti: chloride (mixed-type inhibition) [Han 2003]; pyridoxal 5'-phosphate (noncompetitive) [Han 2003]
Ki in Aedes aegypti: 0.17 mM for pyridoxal 5'-phosphate (recombinant enzyme, with respect to NADPH, pH 7.5, 37°C) [Han 2003]; 0.27 mM for pyridoxal 5'-phosphate (recombinant enzyme, with respect to L-kynurenine, pH 7.5, 37°C) [Han 2003]; 11.2 mM for chloride (recombinant enzyme, with respect to L-kynurenine, pH 7.5, 37°C) [Han 2003]; 24.5 mM for chloride (recombinant enzyme, with respect to NADPH, pH 7.5, 37°C) [Han 2003]
KM in Aedes aegypti: kinetics [Han 2003]; 0.82 mM for NADPH (recombinant enzyme, pH 7.5, 37°C) [Han 2003]; 0.89 mM for L-kynurenine (recombinant enzyme, pH 7.5, 37°C) [Han 2003]; 5.17 mM for NADH (recombinant enzyme, pH 7.5, 37°C) [Han 2003]
kcat in Aedes aegypti: 0.85 s-1 for NADH (recombinant enzyme, pH 7.5, 37°C) [Han 2003]; 1.88 s-1 for L-kynurenine (recombinant enzyme, pH 7.5, 37°C) [Han 2003]; 2.03 s-1 for NADPH (recombinant enzyme, pH 7.5, 37°C) [Han 2003]
Localisation in Aedes aegypti: membrane (enzyme is hydrophobis and contains 2 transmembrane segments) [Han 2003]
Variants in Aedes aegypti: an inactive mutant lacks 162 nucleotides near the 3'-end of the mutant allele, the in-frame deletion results in loss of 54 amino acids leading to loss of enzyme activity and white eyes [Han 2003]
Subunits in Aedes aegypti: x * 54000, recombinant soluble enzyme not counting the His-tag, SDS-PAGE [Han 2003]
Molecular weight in Aedes aegypti: 54000 Da (x * 54000, recombinant soluble enzyme not counting the His-tag, SDS-PAGE) [Han 2003]
pH optimum in Aedes aegypti: 7.5 [Han 2003]
Temperature optimum in Aedes aegypti: 40 °C [Han 2003]
Cloning in Aedes aegypti: gene kh, DNA and amino acid sequence analysis of wild-type and mutant genes, expression in Spodoptera frugiperda Sf9 cells as His-tagged, soluble protein via the baculovirus infection system [Han 2003]
Purification in Aedes aegypti: recombinant His-tagged enzyme from soluble fraction of Sf9 insect cells by nickel affinity chromatography [Han 2003]
Names used in Aedes aegypti: KMO [Han 2003]; kynurenine hydroxylase [Han 2003]; kynurenine monooxygenase [Han 2003]; the enzyme is a member of the glutathione reductase structural family [Han 2003]

References:
[McLean-Bowen 1981] McLean-Bowen, C.A.; Parks, L.W. Corresponding changes in kynurenine hydroxylase activity, membrane fluidity, and sterol composition in Saccharomyces cerevisiae mitochondria (1981), J. Bacteriol., 145, 1325-1333.
[Schott 1971] Schott, H.H.; Staudinger, H. The regulatory function of L-kynurenine 3-hydroxylase (EC 1.14.1.2) for the biosynthesis of pyridine nucleotides in anaerobically and aerobically grown Saccharomyces cerevisiae (1971), Hoppe-Seyler's Z. Physiol. Chem., 352, 1654-1658.
[Allegri 2003] Allegri, G.; Bertazzo, A.; Biasiolo, M.; Costa, C.V.; Ragazzi, E. Kynurenine pathway enzymes in different species of animals (2003), Adv. Exp. Med. Biol., 527, 455-463.
[Han 2003] Han, Q.; Calvo, E.; Marinotti, O.; Fang, J.; Rizzi, M.; James, A.A.; Li, J. Analysis of the wild-type and mutant genes encoding the enzyme kynurenine monooxygenase of the yellow fever mosquito, Aedes aegypti (2003), Insect Mol. Biol., 12, 483-490.
[Giorgini 2005] Giorgini, F.; Guidetti, P.; Nguyen, Q.; Bennett, S.C.; Muchowski, P.J. A genomic screen in yeast implicates kynurenine 3-monooxygenase as a therapeutic target for Huntington disease (2005), Nat. Genet., 37, 526-531.
[Ceresoli-Borroni 2007] Ceresoli-Borroni, G.; Guidetti, P.; Amori, L.; Pellicciari, R.; Schwarcz, R. Perinatal kynurenine 3-hydroxylase inhibition in rodents: pathophysiological implications (2007), J. Neurosci. Res., 85, 845-854.
[Stephens 2013] Stephens, G.L.; Wang, Q.; Swerdlow, B.; Bhat, G.; Kolbeck, R.; Fung, M. Kynurenine 3-monooxygenase mediates inhibition of Th17 differentiation via catabolism of endogenous aryl hydrocarbon receptor ligands (2013), Eur. J. Immunol., 43, 1727-1734.
[Amaral 2013] Amaral, M.; Levy, C.; Heyes, D.J.; Lafite, P.; Outeiro, T.F.; Giorgini, F.; Leys, D.; Scrutton, N.S. Structural basis of kynurenine 3-monooxygenase inhibition (2013), Nature, 496, 382-385.
[Sathyasaikumar 2022] Sathyasaikumar, K.V.; Perez de la Cruz, V.; Pineda, B.; Vazquez Cervantes, G.I.; Ramirez Ortega, D.; Donley, D.W.; Severson, P.L.; West, B.L.; Giorgini, F.; Fox, J.H.; Schwarcz, R. Cellular localization of kynurenine 3-monooxygenase in the brain challenging the dogma (2022), Antioxidants (Basel), 11, 0000 .
[Zhang 2021] Zhang, S.; Collier, M.E.W.; Heyes, D.J.; Giorgini, F.; Scrutton, N.S. Advantages of brain penetrating inhibitors of kynurenine-3-monooxygenase for treatment of neurodegenerative diseases (2021), Arch. Biochem. Biophys., 697, 108702 .
[Kimura 2021] Kimura, H.; Suda, H.; Kassai, M.; Endo, M.; Deai, Y.; Yahata, M.; Miyajima, M.; Isobe, Y. N-(6-phenylpyridazin-3-yl)benzenesulfonamides as highly potent, brain-permeable, and orally active kynurenine monooxygenase inhibitors (2021), Bioorg. Med. Chem. Lett., 33, 127753 .
[Tsuboi 2021] Tsuboi, K.; Kimura, H.; Nakatsuji, Y.; Kassai, M.; Deai, Y.; Isobe, Y. Discovery of N-(6-(5-fluoro-2-(piperidin-1-yl)phenyl)pyridazin-3-yl)-1-(tetrahydro-2H-pyran-4-yl)methanesulfonamide as a brain-permeable and metabolically stable kynurenine monooxygenase inhibitor (2021), Bioorg. Med. Chem. Lett., 44, 128115 .
[Zheng 2019] Zheng, X.; Zhang, A.; Binnie, M.; McGuire, K.; Webster, S.P.; Hughes, J.; Howie, S.E.M.; Mole, D.J. Kynurenine 3-monooxygenase is a critical regulator of renal ischemia-reperfusion injury (2019), Exp. Mol. Med., 51, 1-14 .
[Oezkilic 2020] Oezkilic, Y.; Tuezuen, N.S. In silico methods predict new blood-brain barrier permeable structure for the inhibition of kynurenine 3-monooxygenase (2020), J. Mol. Graph. Model., 100, 107701 .
[Hughes 2022] Hughes, T.D.; Guener, O.F.; Iradukunda, E.C.; Phillips, R.S.; Bowen, J.P. The kynurenine pathway and kynurenine 3-monooxygenase inhibitors (2022), Molecules, 27, 273 .
[Zhao 2022] Zhao, J.; Chen, J.; Wang, C.; Liu, Y.; Li, M.; Li, Y.; Li, R.; Han, Z.; Wang, J.; Chen, L.; Shu, Y.; Cheng, G.; Sun, C. Kynurenine-3-monooxygenase (KMO) broadly inhibits viral infections via triggering NMDAR/Ca2+ influx and CaMKII/IRF3-mediated IFN-beta production (2022), PLoS Pathog., 18, e1010366 .